6-methylquinoline
Danio rerio, Comparative Toxicogenomics Database, MeSH C081445

Effects on cell and tissue processes:
- [Cadmium affects metabolic process] which results in decreased abundance of 6-methylquinoline, in Intestines (PMID 39288879)
- [[Polypropylenes results in increased abundance of Microplastics] which affects metabolic process] which results in decreased abundance of 6-methylquinoline, in Intestines (PMID 39288879)
